Level of organisation: Cellular
Cell type: hepatocyte
Component: object uroporphyrinogen (CHEBI:27258), action increased
Upstream events: Induction, CYP1A2/CYP1A5
Downstream events: Inhibition, UROD
Taxa (evidence): human (high), mouse (high), rat (high), chicken (high)
Life stages: All life stages
Sex: Unspecific (high)

Name: Oxidation, Uroporphyrinogen
Key event 844, AOP-Wiki

Part of:
- Aryl hydrocarbon receptor activation leading to uroporphyria (AOP 131, as key event)

How it works:
Figure 1:Oxidation of the heme precursor uroporphyrinogen III to uroporphyrin III due to inhibition of UROD. UROD: uroporphyrinogen decarboxylase. (Modified from Smith and Elder (2010) Chem. Res. Toxicol. 23 (4), 712-723.
Uroporphyrinogen III is the first cyclic metabolic intermediate in the biosynthesis of heme. Under normal conditions, it is converted into coproporphyrinogen III by the enzyme uroporphyrinogen decarboxylase (UROD), and subsequently processed to heme following three further steps[1]. In the event that UROD activity is reduced (due to genetic disorders or chemical inhibition) uroporphyrinogen III, and other porphyrinogen substrates of UROD, are oxidized to highly stable porphyrins, which accumulation and lead to a heme disorder known as porphyria (Figure 1)[2].

How it is measured or detected:
Methods that have been previously reviewed and approved by a recognized authority should be included in the Overview section above. All other methods, including those well established in the published literature, should be described here. Consider the following criteria when describing each method: 1. Is the assay fit for purpose? 2. Is the assay directly or indirectly (i.e. a surrogate) related to a key event relevant to the final adverse effect in question? 3. Is the assay repeatable? 4. Is the assay reproducible?
Porphyrins fluoresce red when exposed to UV light; therefore, uroporphyrinogen oxidation (UROX) can be directly measured as uropororphyrin fluorescence in a spectrophotofluorimeter. UROX has been measured spectrofluorimetrically in avian[3] and mammalian[4] species.

Taxonomic applicability:
UROX has been measured in chicken[3], mouse[4], rat[4] and human[6] microsomes.

References:
- ↑ [1]"Wikipedia:Uroporphyrinogen III"
- ↑ Smith, A. G., and Elder, G. H. (2010). Complex gene-chemical interactions: hepatic uroporphyria as a paradigm. Chem. Res. Toxicol. 23 (4), 712-723.
- ↑ Sinclair, P. R., Gorman, N., Walton, H. S., Sinclair, J. F., Lee, C. A., and Rifkind, A. B. (1997). Identification of CYP1A5 as the CYP1A enzyme mainly responsible for uroporphyrinogen oxidation induced by AH receptor ligands in chicken liver and kidney. Drug Metab. Dispos. 25 (7), 779-783.
- ↑ Jacobs, J. M., Sinclair, P. R., Bement, W. J., Lambrecht, R. W., Sinclair, J. F., and Goldstein, J. A. (1989). Oxidation of uroporphyrinogen by methylcholanthrene-induced cytochrome P-450. Essential role of cytochrome P-450d. Biochem. J 258 (1), 247-253.
- ↑ Wainwright, J. S., Hopkins, K. M., Bums Jr., T.A., and Di Giulio, R. T. Investigation of potential biomarkers of exposure to bleached kraft mill effluent in North Carolina rivers. 27708-0328. 1995. Durham, NC. Ref Type: Report
-
Sinclair, P. R., Gorman, N., Tsyrlov, I. B., Fuhr, U., Walton, H. S., Sinclair, A.F. (1988). Uroporphyrinogen Oxidation Catalyzed By Human Cytochromes P450. Drug Metab. Dispos. 26(10), 1019-1025.